# Thr_leader regulon

Organism: Shewanella denitrificans OS217
Source: RegPrecise 3
Regulator type: RNA regulatory element
Size: 3 genes in 1 operons
Method: comparative genomics reconstruction; positions are relative to the first gene's start codon

Regulated operons:
- thrA-thrB-thrC. Element: GCTCAGAGTATTACT... at -183 (score 79.5). Genes: thrA (Sden_2740): Aspartokinase (EC 2.7.2.4) / Homoserine dehydrogenase (EC 1.1.1.3); thrB (Sden_2739): Homoserine kinase (EC 2.7.1.39); thrC (Sden_2738): Threonine synthase (EC 4.2.3.1).

Biological process: Threonine biosynthesis
Regulator family: RF00506
Regulog: Thr_leader - Shewanellaceae
